Pseudouridylate synthase 7 homolog-like protein (gene PUS7L, UniProt Q9H0K6, HMDBP09197, locus 12q12)

Organism: Homo sapiens
Type: enzyme
EC: 5.4.99.-
Location: Cytoplasmic
General function: Involved in RNA binding
Specific function: tRNA uridine = tRNA pseudouridine
Domains: TruD (PF01142)

Associated metabolites
Pseudouridine

Gene Ontology
Function: binding; catalytic activity; nucleic acid binding; isomerase activity; intramolecular transferase activity; rna binding; pseudouridine synthase activity
Process: metabolic process; macromolecule metabolic process; cellular macromolecule metabolic process; rna metabolic process; rna modification; pseudouridine synthesis

References
PMID 15489334, PMID 11230166, PMID 17974005